Pyridoxine phosphate (cpd00478) in ModelSEED biochemistry

formula C8H10NO6P, charge -2, mass 248.0; SMILES Cc1ncc(COP(=O)([O-])[O-])c(CO)c1O; InChIKey WHOMFKWHIQZTHY-UHFFFAOYSA-L

Synonyms: Pyridoxine 5'-phosphate; Pyridoxine 5-phosphate; Pyridoxol 5'-phosphate; [5-hydroxy-4-(hydroxymethyl)-6-methylpyridin-3-yl]methyl phosphate; pyridoxine 5'-phosphate; pyridoxine 5-phosphate; pyridoxine-5'-phosphate; pyridoxine-5-phosphate

KEGG C00627; MetaCyc PYRIDOXINE-5P; ChEBI 58589; BiGG pdx5p

Formed in:
- ATP + Pyridoxol <=> ADP + H+ + Pyridoxine phosphate (rxn01396, EC 2.7.1.-, 2.7.1.35)
- 1-deoxy-D-xylulose5-phosphate + 3-Amino-2-oxopropyl phosphate => 2 H2O + Phosphate + H+ + Pyridoxine phosphate (rxn04070, EC 2.6.99.2)
- NAD + 4-(Phosphonooxy)-threonine + 1-deoxy-D-xylulose5-phosphate => 2 H2O + NADH + Phosphate + CO2 + H+ + Pyridoxine phosphate (rxn09072)
- Pyridoxine phosphate [inside] <=> Pyridoxine phosphate [outside] (rxn32037)
- Pyridoxal phosphate + Donor-H2 <=> Pyridoxine phosphate + Acceptor (rxn59591)
Consumed in:
- O2 + Pyridoxine phosphate => Pyridoxal phosphate + H2O2 (rxn00209, EC 1.4.3.5)
- H2O + Pyridoxine phosphate => Phosphate + Pyridoxol (rxn01398, EC 3.1.3.74)
- NAD + Pyridoxine phosphate <=> NADH + Pyridoxal phosphate + H+ (rxn09071)
- Pyridoxine phosphate + Selenocysteine <=> Pyridoxal phosphate + L-Alanine + H+ + Selenide (rxn35484)